nicotine degradation I (pyridine pathway)

Organisms with evidence: Paenarthrobacter nicotinovorans, Shinella sp. HZN7, Bacillus subtilis subsp. subtilis str. 168, Solanum lycopersicum, Mus musculus, Escherichia coli str. K-12 substr. MG1655, Saccharomyces cerevisiae, Pseudomonas fluorescens, Cupriavidus necator H16, Homo sapiens, Alicycliphilus denitrificans, Cupriavidus necator, Picosynechococcus sp. PCC 7002, Mycobacterium tuberculosis H37Rv
Source: MetaCyc
The source copy stores no step order; order and directions below are inferred from shared metabolites.

Steps:
1. (S)-nicotine + H2O + an oxidized pseudoazurin => (S)-6-hydroxynicotine + a reduced pseudoazurin + 2 H+ (EC 1.5.99.4; NICOTINE-DEHYDROGENASE-RXN)
   enzyme: nicotine dehydrogenase, encoded by ndhA (A0A0X8IUP7) + ndhB (A0A0X8IUP5); cofactors: molybdopterin, a [2Fe-2S] iron-sulfur cluster
   enzyme: nicotine 6-hydroxylase [Arthrobacter nicotinovorans], encoded by ndhC (Q59129), ndhB (Q59128), ndhA (Q59127)
2. (S)-6-hydroxynicotine + oxygen => 6-hydroxy-N-methylmyosmine + hydrogen peroxide (RXN-16526)
   enzyme: (S)-6-hydroxynicotine oxidase [Arthrobacter nicotinovorans], encoded by 6-HLNO (Q93NH4); cofactors: FAD; inhibited by (R)-6-hydroxynicotine (competitive), urea, Hg2+, p-chloromercuriphenylsulfonate, 2'-hydroxynicotine (competitive)
   enzyme: (S)-6-hydroxynicotine oxidase [Shinella sp. HZN7], encoded by nctB (shn_30305); cofactors: FAD
3. (R)-nicotine + H2O + an oxidized unknown electron carrier => (R)-6-hydroxynicotine + a reduced unknown electron carrier (EC 1.5.99.4; R161-RXN)
   enzyme: nicotine dehydrogenase [Arthrobacter nicotinovorans], encoded by ndhA (Q59127) + ndhB (Q59128) + ndhC (Q59129); cofactors: cytidylyl molybdenum cofactor, a [2Fe-2S] iron-sulfur cluster, FAD; inhibited by tungstate
4. (R)-6-hydroxynicotine + oxygen => 6-hydroxy-N-methylmyosmine + hydrogen peroxide (RXN-16528)
   enzyme: (R)-6-hydroxynicotine oxidase, gene not recorded; cofactors: FAD; inhibited by 6-hydroxypseudooxynicotine, (S)-6-hydroxynicotine (competitive)
   enzyme: (R)-6-hydroxynicotine oxidase [Arthrobacter nicotinovorans], encoded by 6-HDNO
5. 6-hydroxy-N-methylmyosmine + H2O => 6-hydroxypseudooxynicotine (RXN-16527; spontaneous)
   follows step 2
6. 6-hydroxypseudooxynicotine + H2O + an oxidized unknown electron carrier => 2,6-dihydroxypseudooxynicotine + a reduced unknown electron carrier (EC 1.5.99.14; R162-RXN)
   enzyme: 6-hydroxypseudooxynicotine dehydrogenase [Arthrobacter nicotinovorans], encoded by kdhA (O87681) + kdhB (O87682) + kdhC (Q933N0); cofactors: cytidylyl molybdenum cofactor, FAD, an iron-sulfur cluster
7. 2,6-dihydroxypseudooxynicotine + H2O => 2,6-dihydroxypyridine + 4-methylaminobutanoate + H+ (EC 3.7.1.19; R181-RXN)
   enzyme: 2,6-dihydroxypseudooxynicotine hydrolase, gene not recorded (protein 2,6-dihydroxypseudooxynicotine hydrolase monomer)
   enzyme: 2,6-dihydroxypseudooxynicotine hydrolase [Arthrobacter nicotinovorans], encoded by DHPONH
8. H+ + 2,6-dihydroxypyridine + oxygen + NADH => H2O + NAD+ + 2,3,6-trihydroxypyridine (EC 1.14.13.10; 1.14.13.10-RXN)
   enzyme: 2,6-dihydroxypyridine 3-monooxygenase [Arthrobacter nicotinovorans], encoded by dhph (Q93NG3); cofactors: FAD; inhibited by 2,6-dimethoxypyridine (irreversible), 2,3-dihydroxypyridine (irreversible)
9. 2,3,6-trihydroxypyridine => 6,3-dihydroxy-2-pyridinone + H+ (RXN-13070; spontaneous)
10. 2 6,3-dihydroxy-2-pyridinone + 2 oxidized unknown electron carrier => nicotine blue + 2 reduced unknown electron carrier (RXN-13068; spontaneous)
11. nicotine blue + NAD(P)H + 3 H+ => nicotine blue leuco form + NAD(P)+ (EC 1.1.1.328; RXN-13069)
   enzyme: NAD(P)H-nicotine blue oxidoreductase [Arthrobacter nicotinovorans], encoded by nboR (Q8GAJ2); cofactors: FMN
12. 6,3-dihydroxy-2-pyridinone + H2O => 2-oxoglutaramate (RXN-13071)
   enzyme: 6,3-dihydroxy-2-pyridinone hydrolase, gene not recorded
   follows step 9
13. 2-oxoglutaramate + H2O => 2-oxoglutarate + ammonium (EC 3.5.1.3, 3.5.1.111; RXN-13072)
   enzyme: 2-oxoglutaramate amidase [Bacillus subtilis], encoded by mtnU (BSU13570)
   enzyme: 2-oxoglutaramate amidase [Solanum lycopersicum], encoded by Solyc08g062190.2 (K4CL08)
   enzyme: 2-oxoglutaramate ω-amidase [Mus musculus], encoded by Nit2 (Q9JHW2); activated by succinamate
   enzyme: 2-ketoglutaramate amidase [Arthrobacter nicotinovorans], encoded by ORF77 (Q93NG1)
   enzyme: 2-oxoglutaramate amidase [Escherichia coli], encoded by yafV (b0219); located in cytosol
14. 4-methylaminobutanoate + oxygen + H2O => 4-aminobutanoate + formaldehyde + hydrogen peroxide (EC 1.5.3.19; RXN-13067)
   enzyme: 4-methylaminobutyrate oxidase (demethylating) [Arthrobacter nicotinovorans], encoded by mabO (ORF63); cofactors: FAD
   follows step 7
15. 4-aminobutanoate + 2-oxoglutarate <=> succinate semialdehyde + L-glutamate (EC 2.6.1.19; GABATRANSAM-RXN)
   enzyme: 4-aminobutyrate transaminase [Escherichia coli], encoded by gabT (b2662); cofactors: pyridoxal 5'-phosphate; inhibited by phenylhydrazine, carboxymethoxylamine, N-ethylmaleimide, Hg2+, 5,5'-dithio-bis-2-nitrobenzoate, gabaculine, hydroxylamine; located in cytosol
   enzyme: gamma-aminobutyrate transaminase [Saccharomyces cerevisiae], encoded by UGA1 (YGR019W); cofactors: pyridoxal 5'-phosphate
   enzyme: 4-aminobutyrate transaminase [Pseudomonas fluorescens], encoded by gabT (Q4KKA1)
   enzyme: 4-aminobutyrate aminotransferase [Escherichia coli], encoded by puuE (b1302); cofactors: pyridoxal 5'-phosphate; located in cytosol
   enzyme: 4-aminobutyrate aminotransferase [Ralstonia eutropha], encoded by gabT (Q0K2K2)
   enzyme: 4-aminobutyrate aminotransferase [Homo sapiens], encoded by ABAT (P80404); cofactors: pyridoxal 5'-phosphate; inhibited by vigabatrin; located in mitochondrial lumen
16. 4-methylaminobutanoate + H2O + oxygen => succinate semialdehyde + methylamine + hydrogen peroxide (EC 1.5.3.21; RXN-13065)
   enzyme: 4-methylaminobutanoate oxidase (methylamine-forming) [Alicycliphilus denitrificans], encoded by nmpC (A0A222FYP8); cofactors: FAD
   enzyme: 4-methylaminobutanoate oxidase [Arthrobacter nicotinovorans], encoded by mao (ORF56); cofactors: FAD
   follows step 7
17. succinate semialdehyde + NADP+ + H2O => succinate + NADPH + 2 H+ (EC 1.2.1.79; SUCCSEMIALDDEHYDROG-RXN)
   enzyme: succinate semialdehyde dehydrogenase [Cupriavidus necator], encoded by gabD (Q9RBF6)
   enzyme: succinate-semialdehyde dehydrogenase [Synechococcus sp. PCC 7002], encoded by SYNPCC7002_A2771 (B1XMM6)
   enzyme: succinate-semialdehyde dehydrogenase [Mycobacterium tuberculosis], encoded by gabD1 (Rv0234c); activated by Mg2+ (allosteric)
   enzyme: succinate-semialdehyde dehydrogenase (NADP+) [Arthrobacter nicotinovorans], encoded by sad (ORF39)
   enzyme: succinate semialdehyde dehydrogenase (NADP+) [Escherichia coli], encoded by gabD (b2661); inhibited by 3-methylbenzaldehyde (competitive); located in cytosol
   follows step 15

Genes (28): ndhA, ndhB, ndhC, 6-HLNO, nctB, 6-HDNO, kdhA, kdhB, kdhC, DHPONH, dhph, nboR, mtnU, Solyc08g062190.2, Nit2, ORF77, yafV, mabO, gabT, UGA1, puuE, ABAT, nmpC, mao, gabD, SYNPCC7002_A2771, gabD1, sad

Identifier: P181-PWY
Pathway class: Nicotine Degradation
Expected taxonomic range: Actinobacteria
